Progesterone (JP19/USP/INN)
KEGG drug D00066
Also called: Crinone (TN); Prometrium (TN)

Properties:
* Formula: C21H30O2
* Exact mass: 314.2246
* Mol weight: 314.46

Efficacy:
* Menstruation disorder agent, Luteal replacement, Progesterone receptor agonist

Targets:
* NR3C3 (PGR)

Pathways of the targets:
* Oocyte meiosis (hsa04114)
* Progesterone-mediated oocyte maturation (hsa04914)
* Estrogen signaling pathway (hsa04915)

Metabolism:
* Enzyme: CYP3A4, CYP2C19

Class:
* Hormonal agent
* DG02004  Progesterone
* DG01666  Progesterone receptor agonist
* Metabolizing enzyme substrate
* DG01639  CYP2C19 substrate
* DG01633  CYP3A/CYP3A4 substrate
* DG02913  CYP3A4 substrate

Products:
* PROGESTERONE (A-S Medication Solutions), PROGESTERONE (A-S Medication Solutions), PROGESTERONE (A-S Medication Solutions), PROGESTERONE (Amneal Pharmaceuticals LLC), PROGESTERONE (Asclemed USA), PROGESTERONE (Asclemed USA), PROGESTERONE (Asclemed USA), PROGESTERONE (Asclemed USA), PROGESTERONE (Asclemed USA), PROGESTERONE (Aurobindo Pharma Limited), PROGESTERONE (AvKARE), PROGESTERONE (AvKARE), PROGESTERONE (Bionpharma), PROGESTERONE (Bionpharma), PROGESTERONE (Bryant Ranch Prepack), PROGESTERONE (Bryant Ranch Prepack), PROGESTERONE (Bryant Ranch Prepack), PROGESTERONE (Bryant Ranch Prepack), PROGESTERONE (Bryant Ranch Prepack), PROGESTERONE (Bryant Ranch Prepack), PROGESTERONE (Bryant Ranch Prepack), PROGESTERONE (Direct Rx), PROGESTERONE (Direct_Rx), PROGESTERONE (Dr. Reddy's Laboratories), PROGESTERONE (Eugia US LLC), PROGESTERONE (Fresenius Kabi USA), PROGESTERONE (Golden State Medical Supply), PROGESTERONE (Hikma Pharmaceuticals USA), PROGESTERONE (Hikma Pharmaceuticals USA), PROGESTERONE (Northstar Rx LLC), PROGESTERONE (Northwind Health Company), PROGESTERONE (NuCare Pharmaceuticals), PROGESTERONE (NuCare Pharmaceuticals), PROGESTERONE (NuCare Pharmaceuticals), PROGESTERONE (NuCare Pharmaceuticals), PROGESTERONE (Preferred Pharmaceuticals), PROGESTERONE (Preferred Pharmaceuticals), PROGESTERONE (Preferred Pharmaceuticals), PROGESTERONE (Preferred Pharmaceuticals), PROGESTERONE (Preferred Pharmaceuticals), PROGESTERONE (Proficient Rx LP), PROGESTERONE (Proficient Rx LP), PROGESTERONE (Proficient Rx LP), PROGESTERONE (Proficient Rx LP), PROGESTERONE (REMEDYREPACK), PROGESTERONE (REMEDYREPACK), PROGESTERONE (REMEDYREPACK), PROGESTERONE (XIROMED), PROGESTERONE (Xiromed), PROGESTERONE (direct rx), PROGESTERONE VAGINAL INSERT (XIROMED), PROGESTERONE VAGINAL INSERTS (Glenmark Pharmaceuticals)

Classification:
* Anatomical Therapeutic Chemical (ATC) classification > G GENITO URINARY SYSTEM AND SEX HORMONES > G03 SEX HORMONES AND MODULATORS OF THE GENITAL SYSTEM > G03D PROGESTOGENS > G03DA Pregnen (4) derivatives > G03DA04 Progesterone
* USP drug classification > Hormonal Agents, Stimulant/Replacement/Modifying (Sex Hormones/Modifiers) > Progestins > Progesterone
* USP drug classification > Infertility Agents > Progesterone
* Therapeutic category of drugs in Japan > 2  Agents affecting individual organs > 24  Hormones > 247  Estrogen and progesterone preparations > 2477  Progesterones
* Drug groups > Hormonal agent > DG02004  Progesterone
* Drug groups > Hormonal agent > DG01666  Progesterone receptor agonist
* Drug groups > Metabolizing enzyme substrate > DG01639  CYP2C19 substrate
* Drug groups > Metabolizing enzyme substrate > DG01633  CYP3A/CYP3A4 substrate > DG02913  CYP3A4 substrate
* Drug classes > Endocrine and hormonal agent > DG02004  Progesterone
* Target-based classification of drugs > Nuclear receptors > Estrogen like receptors > 3-Ketosteroid receptor > NR3C3 (PGR)
* Drugs listed in the Japanese Pharmacopoeia > Chemicals
* Drug metabolizing enzymes and transporters [br08309.html] > Drug metabolizing enzymes

Comment:
* Same as: C00410
* Therapeutic category: 2477
* ATC code: G03DA04
* Product: D00066<JP/US>
* Product (mixture): D04459<US>

Cross-references:
* CAS: 57-83-0
* PubChem: 7847134
* ChEBI: 17026
* PDB-CCD: STR[PDBj]
* LigandBox: D00066
* NIKKAJI: J2.329I
